Organism: Homo sapiens

Regulation collected from pathway and interaction resources:
- STAT3 (Signal transducer and activator of transcription 3) induces transcription of [this gene product] [TFactS; PMID 16293640]

Intercellular roles and location: intracellular, transmembrane

Target: GGTA1
Identifier: Q4G0N0
Protein name: Inactive N-acetyllactosaminide alpha-1,3-galactosyltransferase